Relations of Homo sapiens OSBPL6 in Comparative Toxicogenomics Database, through Pathway Commons
This database curates links between chemicals and genes. Its gene-to-gene pairs are inferred by rule, often only because both genes are linked to the same chemical, so the cited papers may not show a direct effect.

OSBPL6 has its expression controlled by EGF [PMID 24758408]; INS [PMID 28628672]; NOG [PMID 27188386].
OSBPL6 is affected by 1-nitropyrene [PMID 19041380]; 17beta-estradiol [PMID 24758408, 31614463]; 2,3,7,8-tetrachlorodibenzodioxine [PMID 29704546]; 3-isobutyl-1-methyl-7H-xanthine [PMID 28628672]; 4,4'-sulfonyldiphenol [PMID 31601247]; 5-aza-2'-deoxycytidine [PMID 23300844]; Arsenic Trioxide [PMID 20458559]; CGP 52608 [PMID 28238834]; CH-223191 [PMID 29704546]; FR900359 [PMID 37730182]; Tungsten carbide [PMID 18078969]; acrylamide [PMID 32763439]; aflatoxin B1 [PMID 30157460]; aldehyde [PMID 25014914]; aristolochic acid A [PMID 33212167]; benzo[a]pyrene [PMID 27901495]; benzo[a]pyrene diol epoxide I [PMID 20382639]; bisphenol A [PMID 22576693, 28628672, 31601247]; butanal [PMID 26079696]; cisplatin [PMID 23300844]; cobalt atom [PMID 18078969]; copper(II) sulfate [PMID 19549813]; crocidolite asbestos [PMID 29523930]; cyclosporin A [PMID 27989131]; dexamethasone [PMID 28628672].
OSBPL6 is affected by dorsomorphin [PMID 27188386]; doxorubicin [PMID 29803840]; gallic acid [PMID 34408198]; genistein [PMID 26865667, 32186404]; indometacin [PMID 28628672]; mercury dibromide [PMID 26272509, 27188386]; methylmercury chloride [PMID 28001369]; paracetamol [PMID 21420995, 33387578]; pentanal [PMID 26079696]; phenylmercury acetate [PMID 26272509, 27188386]; propanal [PMID 26079696]; sulforaphane [PMID 31838189]; trichostatin A [PMID 24935251, 26272509, 27188386, 28542535]; tunicamycin [PMID 22378314]; valproic acid [PMID 19101580, 21427059, 23179753, 25192806, 25979313, 27188386 and 1 more].
OSBPL6 is in a complex with RORA.